MNXR184394: reaction in the MetaNetX namespace

Reaction: Coelenterazines (MNXM1101041) + Coelenterazine-binding-proteins (MNXM1101167) = Coelenterazine-CBP (MNXM1101134)
Not balanced or not checked.
Compounds:
- Coelenterazines (MNXM1101041; seedM:cpd36559), C20H14N3O*3, charge 0, SMILES [*]CC1=C2N=C(CC3=CC=C([*])C=C3)C(=O)N2C=C(C2=CC=C([*])C=C2)N1
- Coelenterazine-binding-proteins (MNXM1101167; seedM:cpd37253)
- Coelenterazine-CBP (MNXM1101134; seedM:cpd37006), C20H36N3O*4, charge 0, SMILES [*]~N1C(C2=CC=C([*])C=C2)~C~N2C(~N~C(CC3=CC=C([*])C=C3)~C~2=O)~C~1C[*]

The same reaction in each source database:
- ModelSEED rxn42061: Coelenterazines + Coelenterazine-binding-proteins = Coelenterazine-CBP
